beta-D-GlcNAc-(1->4)-Mur2Ac(oyl-L-Ala-gamma-D-Glu-L-Lys-D-Ala-D-Ala)-di-trans,octa-cis-undecaprenyl diphosphate + ATP = beta-D-GlcNAc-(1->4)-Mur2Ac(oyl-L-Ala-gamma-D-O-P-Glu-L-Lys-D-Ala-D-Ala)-di-trans,octa-cis-undecaprenyl diphosphate + ADP
Rhea reaction RHEA:59488

Participants:
- beta-D-GlcNAc-(1->4)-Mur2Ac(oyl-L-Ala-gamma-D-Glu-L-Lys-D-Ala-D-Ala)-di-trans,octa-cis-undecaprenyl diphosphate [lipid II(3−)]: CHEBI:60033; formula C94H153N8O26P2, charge -3; SMILES CC(=O)N[C@H]1[C@H](O[C@H]2[C@H](O[C@H](C)C(=O)N[C@@H](C)C(=O)N[C@H](CCC(=O)N[C@@H](CCCC[NH3+])C(=O)N[C@H](C)C(=O)N[C@H](C)C(=O)[O-])C(=O)[O-])[C@@H](NC(C)=O)[C@@H](OP(=O)([O-])OP(=O)([O-])OC/C=C(/C)CC/C=C(/C)CC/C=C(/C)CC/C=C(/C)CC/C=C(/C)CC/C=C(/C)CC/C=C(/C)CC/C=C(/C)CC/C=C(\C)CC/C=C(\C)CCC=C(C)C)O[C@@H]2CO)O[C@H](CO)[C@@H](O)[C@@H]1O
- ATP [ATP(4−)]: CHEBI:30616; formula C10H12N5O13P3, charge -4; SMILES Nc1ncnc2c1ncn2[C@@H]1O[C@H](COP(=O)([O-])OP(=O)([O-])OP(=O)([O-])[O-])[C@@H](O)[C@H]1O
- beta-D-GlcNAc-(1->4)-Mur2Ac(oyl-L-Ala-gamma-D-O-P-Glu-L-Lys-D-Ala-D-Ala)-di-trans,octa-cis-undecaprenyl diphosphate [undecaprenyldiphosphonato-N-acetyl-(N-acetylglucosaminyl)muramoyl-L-alanyl-γ-D-O-phosphoglutamyl-L-lysyl-D-alanyl-D-alanine(4−)]: CHEBI:143132; formula C94H153N8O29P3, charge -4; SMILES CC(=O)N[C@H]1[C@H](O[C@H]2[C@H](O[C@H](C)C(=O)N[C@@H](C)C(=O)N[C@H](CCC(=O)N[C@@H](CCCC[NH3+])C(=O)N[C@H](C)C(=O)N[C@H](C)C(=O)[O-])C(=O)OP(=O)([O-])[O-])[C@@H](NC(C)=O)[C@@H](OP(=O)([O-])OP(=O)([O-])OC/C=C(/C)CC/C=C(/C)CC/C=C(/C)CC/C=C(/C)CC/C=C(/C)CC/C=C(/C)CC/C=C(/C)CC/C=C(/C)CC/C=C(\C)CC/C=C(\C)CCC=C(C)C)O[C@@H]2CO)O[C@H](CO)[C@@H](O)[C@@H]1O
- ADP [ADP(3−)]: CHEBI:456216; formula C10H12N5O10P2, charge -3; SMILES Nc1ncnc2c1ncn2[C@@H]1O[C@H](COP(=O)([O-])OP(=O)([O-])[O-])[C@@H](O)[C@H]1O
Reaction SMILES (left to right): CC(=O)N[C@H]1[C@H](O[C@H]2[C@H](O[C@H](C)C(=O)N[C@@H](C)C(=O)N[C@H](CCC(=O)N[C@@H](CCCC[NH3+])C(=O)N[C@H](C)C(=O)N[C@H](C)C(=O)[O-])C(=O)[O-])[C@@H](NC(C)=O)[C@@H](OP(=O)([O-])OP(=O)([O-])OC/C=C(/C)CC/C=C(/C)CC/C=C(/C)CC/C=C(/C)CC/C=C(/C)CC/C=C(/C)CC/C=C(/C)CC/C=C(/C)CC/C=C(\C)CC/C=C(\C)CCC=C(C)C)O[C@@H]2CO)O[C@H](CO)[C@@H](O)[C@@H]1O.NC1=NC=NC2=C1N=CN2[C@@H]1O[C@H](COP(=O)([O-])OP(=O)([O-])OP(=O)([O-])[O-])[C@@H](O)[C@H]1O>>CC(=O)N[C@H]1[C@H](O[C@H]2[C@H](O[C@H](C)C(=O)N[C@@H](C)C(=O)N[C@H](CCC(=O)N[C@@H](CCCC[NH3+])C(=O)N[C@H](C)C(=O)N[C@H](C)C(=O)[O-])C(=O)OP(=O)([O-])[O-])[C@@H](NC(C)=O)[C@@H](OP(=O)([O-])OP(=O)([O-])OC/C=C(/C)CC/C=C(/C)CC/C=C(/C)CC/C=C(/C)CC/C=C(/C)CC/C=C(/C)CC/C=C(/C)CC/C=C(/C)CC/C=C(\C)CC/C=C(\C)CCC=C(C)C)O[C@@H]2CO)O[C@H](CO)[C@@H](O)[C@@H]1O.NC1=NC=NC2=C1N=CN2[C@@H]1O[C@H](COP(=O)([O-])OP(=O)([O-])[O-])[C@@H](O)[C@H]1O
Status: approved, chemically balanced.
Cross-references: MetaCyc RXN-11339
Comment: RHEA:59488 part of RHEA:57928

Enzymes curated in Swiss-Prot (3 proteins, 3 organisms):
- Staphylococcus aureus (strain N315): murT, Lipid II isoglutaminyl synthase (glutamine-hydrolyzing) subunit MurT (A0A0H3JUU7; experimental; PMID:22291598)
- Streptococcus pneumoniae (strain ATCC BAA-255 / R6): murT, Lipid II isoglutaminyl synthase (glutamine-hydrolyzing) subunit MurT (Q8DNZ9; experimental; PMID:30093673)
- Staphylococcus aureus (strain COL): murT, Lipid II isoglutaminyl synthase (glutamine-hydrolyzing) subunit MurT (A0A0H2WZQ7; by similarity)

Literature: PMID:22291598, PMID:30154570, PMID:30093673
